Gpr179 (MGI:MGI:2443409)
Organism: Mus musculus
Type: Gene Ontology causal activity model

Annotated activities:
- Gpr179 acts causally upstream of or within protein localization to plasma membrane [PMID 22689652]
- Gpr179 has protein binding; input Rgs7 [PMID 22689652]
Other statements:
- Gpr179 (located in dendrite terminus (part of ON-bipolar cell)) [PMID 22689652]